Amino acids regulate mTORC1

Organism: Homo sapiens
Source: Reactome R-HSA-9639288; GO: cellular response to amino acid starvation (GO:0034198)

The mTORC1 complex acts as an integrator that regulates translation, lipid synthesis, autophagy, and cell growth in response to multiple inputs, notably glucose, oxygen, amino acids, and growth factors such as insulin (reviewed in Sabatini 2017, Meng et al. 2018, Kim and Guan 2019).
MTOR, the kinase subunit of mTORC1, is activated by interaction with RHEB:GTP at the cytosolic face of lysosomal membrane (Long et al. 2005, Tee et al. 2005, Long et al. 2007, Yang et al. 2017). Recruitment of mTORC1 to the lysosomal membrane is intricate and incompletely understood. At the center of the system is a complex of two small GTPases, the Rag heterodimer (RRAGA or RRAGB bound to RRAGC or RRAGD). The Rag heterodimer is tethered to the membrane by the Ragulator complex, which also binds the v-ATPase complex. The Rag heterodimer acts as a cross-regulating switch, with the binding of GTP by one subunit inhibiting the exchange of GDP for GTP by the other subunit (Shen et al. 2017). The active conformation of the Rag heterodimer that recruits mTORC1 to the lysosomal membrane is RRAGA,B:GTP:RRAGC,D:GDP while the inactive conformation, RRAGA,B:GDP:RRAGC,D:GTP, releases mTORC1 (Sancak et al. 2008, Kim et al. 2008, Sancak et al. 2010, Lawrence et al. 2018). GTPase activating proteins (GAPs) and guanyl nucleotide exchange factors (GEFs) acting upon the Rag heterodimer thereby regulate recruitment of mTORC1. RHEB:GTP at the lysosomal membrane also binds mTORC1 and directly activates mTORC1. During inactivation of mTORC1 in response to removal of amino acids, the TSC complex, a GAP for RHEB, is required in addition to the inactive Rag complex to release mTORC1 from RHEB and hence fully release mTORC1 from the lysosomal membrane (Demetriades et al. 2014).
Amino acids regulate recruitment of mTORC1 to the lysosomal membrane by at least 4 mechanisms (reviewed in Zhuang et al. 2019, Wolfson and Sabatini 2017, Yao et al. 2017). 1) Sestrin1 (SESN1) or Sestrin2 (SESN2) binds leucine and the Sestrin1,2:leucine complex is then released from the GATOR2 complex, allowing GATOR2 to positively regulate mTORC1 activation (Chantranupong et al. 2014, Parmigiani et al. 2014, Kim et al. 2015, Wolfson et al. 2016, Saxton et al. 2016). 2) CASTOR1 in a homodimer or a heterodimer with CASTOR2 binds arginine and the CASTOR1:arginine complex is likewise released from GATOR2, allowing GATOR2 to activate mTORC1 (Chantranupong et al. 2016, Saxton et al. 2016, Gai et al. 2016, Xia et al. 2016). 3) BMT2 (SAMTOR), a negative regulator of mTORC1 activation, binds S-adenosylmethionine (SAM), a derivative of methionine (Gu et al. 2017). The binding of SAM causes BMT2 to dissociate from GATOR1, allowing the activation of mTORC1. 4) The amino acid transporter SLC38A9 binds arginine and SLC38A9 then acts as a GEF to convert RRAGA,B:GDP to the active form, RRAGA,B:GTP (Rebsamen et al. 2015, Wang et al. 2015, Wyant et al. 2017, Shen and Sabatini 2018). Amino acid starvation also regulates the assembly of the V0 and V1 subunits of v-ATPase by an uncharacterized mechanism (Stransky and Forgac 2015) and v-ATPase is required for activation of mTORC1 by amino acids (Zoncu et al. 2011). Glutamine activates mTORC1 by a mechanism that is independent of the Rag GTPases, requires ARF1, but is not yet fully elucidated (Jewell et al. 2015).
PMID: 26586190, 15878852, 15854902, 16098514, 29053970, 27648300, 26449471, 25263562, 30061680, 17470430, 25457612, 26378229, 26972053, 29123071, 29311260, 30844724, 29078414, 30181260, 18497260, 25567906, 20381137, 29056322, 25561175, 25567907, 30602761, 28686218, 29236692, 28768171, 18604198, 27487210, 24529380, 28066558, 22053050, 28199306

Parent pathway: Cellular response to starvation

Steps, following the curated links (steps without a link are placed after those that make their inputs):

Step 1. SESN1,2 binds L-leucine and dissociates from GATOR2
KICSTOR:GATOR1:GATOR2:SESN1,2 [lysosomal membrane] + L-Leu [cytosol] => SESN1,2:L-Leu [cytosol] + KICSTOR:GATOR1:GATOR2 [lysosomal membrane]
SESN2 (Sestrin2) and SESN1 (Sestrin1) each interact with the GATOR2 complex in the absence of leucine and, upon binding leucine, dissociate from the GATOR2 complex (Chantranupong et al. 2014, Parmigiani et al. 2014, Kim et al. 2015, Wolfson et al. 2016, Saxton et al. 2016). (SESN3 constitutively binds GATOR2 in the presence and absence of leucine.) When bound to GATOR2, the Sestrins appear to prevent GATOR2 from inhibiting GATOR1, a GTPase activator which negatively regulates mTORC1 activation by increasing the rate of hydrolysis of RRAGA,B:GTP to RRAGA,B:GDP. SESN1,2 complexed with GATOR2 therefore allows GATOR1 to maintain mTORC1 in the inactive state (Chantranupong et al. 2014, Parmigiani et al. 2014, Kim et al. 2015). L-leucine binds SESN1,2 and causes SESN1,2 to dissociate from GATOR2, allowing GATOR2 to inhibit GATOR1 and thereby maintain RRAGA,B in the active (GTP-bound) state (Wolfson et al. 2016, Saxton et al. 2016). GATOR1 is recruited to the lysosomal membrane by the KICSTOR complex (Wolfson et al. 2017, Peng et al. 2017).
Sestrins also appear to interact with the Rag heterodimer (Peng et al. 2014) though the interaction may be indirect (Budanov 2015).
Where:
  KICSTOR:GATOR1:GATOR2:SESN1,2 = complex of GATOR2:SESN1,2, KICSTOR:GATOR1
  GATOR2:SESN1,2 = complex of SESN1,2, GATOR2
  SESN1,2 = any of SESN1, SESN2
  GATOR2 = complex of WDR59, SEC13, WDR24, MIOS, SEH1L
  KICSTOR:GATOR1 = complex of GATOR1, KICSTOR
  GATOR1 = complex of DEPDC5, NPRL2, NPRL3
  KICSTOR = complex of C12orf66 (KICS2), ITFG2, KPTN, SZT2
  L-Leu = L-leucine zwitterion
  SESN1,2:L-Leu = complex of L-Leu, SESN1,2
  KICSTOR:GATOR1:GATOR2 = complex of KICSTOR:GATOR1, GATOR2
PMID: 26586190, 25819761, 25259925, 25457612, 26449471, 25263562, 28199306, 27308486, 28199315
Followed by: step 2, step 8

Step 2. RRAGC,D exchanges GTP for GDP
GDP [cytosol] + v-ATPase:Ragulator:RRAGA,B:GDP:RRAGC,D:GTP [lysosomal membrane] => GTP [cytosol] + v-ATPase:Ragulator:RRAGA,B:GDP:RRAGC,D:GDP [lysosomal membrane]
Enzyme or catalyst: v-ATPase:Ragulator:RRAGA,B:GDP:RRAGC,D:GTP [lysosomal membrane], guanyl-nucleotide exchange factor activity (active unit: Ragulator)
The Ragulator complex acts as an unconventional guanyl nucleotide exchange factor (GEF) that ejects GTP from RRAGC and, by inference, RRAGD (Shen and Sabatini 2018). (Other known GEFs cause ejection of GDP rather than GTP from their targets.) The GDP-bound form of RRAGC,D is the active form that recruits mTORC1 to the lysosomal membrane.
Where:
  v-ATPase:Ragulator:RRAGA,B:GDP:RRAGC,D:GTP = complex of RagA,B:GDP:RagC,D:GTP, v-ATPase:Ragulator
  RagA,B:GDP:RagC,D:GTP = complex of RRAGA,B:GDP, RRAGC,D:GTP
  RRAGA,B:GDP = any of RRAGA:GDP, RRAGB:GDP
  RRAGA:GDP = complex of GDP, RRAGA
  RRAGB:GDP = complex of GDP, RRAGB
  RRAGC,D:GTP = any of RRAGC:GTP, RRAGD:GTP
  RRAGC:GTP = complex of RRAGC, GTP
  RRAGD:GTP = complex of RRAGD, GTP
  v-ATPase:Ragulator = complex of Ragulator, v-ATPase
  Ragulator = complex of LAMTOR4, LAMTOR2, LAMTOR3, LAMTOR1, LAMTOR5
  v-ATPase = complex of ATP6V1, ATP6V0
  ATP6V1 = complex of ATP6V1B trimer, ATP6V1H, ATP6V1C, ATP6V1E, ATP6V1F, ATP6V1D, ATP6V1A trimer, ATP6V1G dimer
  ATP6V1B trimer = complex of 3 ATP6V1B
  ATP6V1B = any of ATP6V1B1, ATP6V1B2
  ATP6V1C = any of ATP6V1C1, ATP6V1C2
  ATP6V1E = any of ATP6V1E1, ATP6V1E2
  ATP6V1A trimer = complex of 3 ATP6V1A
  ATP6V1G dimer = complex of 2 ATP6V1G
  ATP6V1G = any of ATP6V1G1, ATP6V1G2, ATP6V1G3
  ATP6V0 = complex of ATP6V0C hexamer, TCIRG1, ATP6V0B, ATP6V0D, ATP6V0E
  ATP6V0C hexamer = complex of 6 ATP6V0C
  ATP6V0D = any of ATP6V0D1, ATP6V0D2
  ATP6V0E = any of ATP6V0E1(1-81), ATP6V0E2
  v-ATPase:Ragulator:RRAGA,B:GDP:RRAGC,D:GDP = complex of v-ATPase:Ragulator, RRAGA,B:GDP:RRAGC,D:GDP
  RRAGA,B:GDP:RRAGC,D:GDP = complex of RRAGC,RRAGD:GDP, RRAGA,B:GDP
  RRAGC,RRAGD:GDP = any of RRAGC:GDP, RRAGD:GDP
  RRAGC:GDP = complex of RRAGC, GDP
  RRAGD:GDP = complex of RRAGD, GDP
PMID: 30181260
Followed by: step 3

Step 3. v-ATPase:Ragulator:RagA,B:GDP:RagC,D:GDP binds SLC38A9:Arginine
SLC38A9:L-Arg + v-ATPase:Ragulator:RRAGA,B:GDP:RRAGC,D:GDP => v-ATPase:Ragulator:RRAGA,B:GDP:RRAGC,D:GDP:SLC38A9:Arg
Location: lysosomal membrane
The N-terminal domain of SLC38A9 bound to L-arginine interacts indirectly with the Ragulator complex via the Rag GTPases RRAGA and RRAGC (Wang et al. 2015, Rebsamen et al. 2015, Wyant et al. 2017, Shen and Sabatini 2018).
Where:
  SLC38A9:L-Arg = complex of L-Arg, SLC38A9
  L-Arg = L-argininium(1+)
  v-ATPase:Ragulator:RRAGA,B:GDP:RRAGC,D:GDP:SLC38A9:Arg = complex of SLC38A9:L-Arg, v-ATPase:Ragulator:RRAGA,B:GDP:RRAGC,D:GDP
PMID: 30181260, 25567906, 29053970, 25561175
Followed by: step 4

Step 4. RRAGA,B exchanges GDP for GTP
GTP [cytosol] + v-ATPase:Ragulator:RRAGA,B:GDP:RRAGC,D:GDP:SLC38A9:Arg [lysosomal membrane] => GDP [cytosol] + v-ATPase:Ragulator:RRAGA,B:GTP:RRAGC,D:GDP:SLC38A9:Arg [lysosomal membrane]
Enzyme or catalyst: v-ATPase:Ragulator:RRAGA,B:GDP:RRAGC,D:GDP:SLC38A9:Arg [lysosomal membrane], guanyl-nucleotide exchange factor activity (active unit: SLC38A9:L-Arg)
Inhibited by: SH3BP4 [cytosol]
Upon binding L-arginine, SLC38A9 acts as a guanyl nucleotide exchange factor (GEF) that enhances the conversion of RRAGA:GDP (RagA:GDP, and by inference RRAGB:GDP, RagB:GDP) to RRAGA:GTP, the active form (Shen and Sabatini 2018). The Ragulator complex also shows GEF activity for RRAGA,B (Bar-Peled et al. 2012). SH3BP4 inhibits loading of GTP onto RRAGB during amino acid starvation (Kim et al. 2012). The binding of GTP by RRAGA,B appears to inhibit binding of GTP by RRAGC,D (Shen et al. 2017).
Where:
  v-ATPase:Ragulator:RRAGA,B:GTP:RRAGC,D:GDP:SLC38A9:Arg = complex of v-ATPase:Ragulator:RRAGA,B:GTP:RRAGC,D:GDP, SLC38A9:L-Arg
  v-ATPase:Ragulator:RRAGA,B:GTP:RRAGC,D:GDP = complex of RagA,B:GTP:RagC,D:GDP, v-ATPase:Ragulator
  RagA,B:GTP:RagC,D:GDP = complex of RRAGC,RRAGD:GDP, RRAGA, RRAGB:GTP
  RRAGA, RRAGB:GTP = any of RRAGA:GTP, RRAGB:GTP
  RRAGA:GTP = complex of GTP, RRAGA
  RRAGB:GTP = complex of GTP, RRAGB
PMID: 30181260, 22980980, 29056322, 22575674
Followed by: step 5

Step 5. v-ATPase:Ragulator:RRAGA,B:GTP:RRAGC,D:GDP:SLC38A9:Arginine dissociates yielding v-ATPase:Ragulator:RRAGA,B:GTP:RRAGC,D:GDP and SLC38A9:Arginine
v-ATPase:Ragulator:RRAGA,B:GTP:RRAGC,D:GDP:SLC38A9:Arg => v-ATPase:Ragulator:RRAGA,B:GTP:RRAGC,D:GDP + SLC38A9:L-Arg
Location: lysosomal membrane
RRAGA:GTP (RagA:GTP) binds poorly to SLC38A9, therefore SLC39A9 is believed to dissociate from RRAGA:GTP after RRAGA exchanges GDP for GTP (Shen and Sabatini 2018). In this way one molecule of SLC38A9 can enhance the exchange of GDP for GTP for many molecules of RRAGA (Shen and Sabatini 2018).
PMID: 30181260
Followed by: step 6

Step 6. v-ATPase:Ragulator:RRAGA,B:GTP:RRAGC,D:GDP binds mTORC1
v-ATPase:Ragulator:RRAGA,B:GTP:RRAGC,D:GDP [lysosomal membrane] + MLST8:MTOR:RPTOR [cytosol] => v-ATPase:Ragulator:RRAGA,B:GTP:RRAGC,D:GDP:mTORC1 [lysosomal membrane]
The heterodimer comprising RRAGA,B:GTP and RRAGC,D:GDP (RagA:GTP or RagB:GTP complexed with RagC:GDP or RagD:GDP) forms the active conformation of the Rag complex that recruits the mTORC1 complex from the cytosol to the lysosomal membrane (Kim et al. 2008, Sancak et al. 2008, Sancak et al. 2010) where RHEB activates the protein kinase activity of mTORC1. Hydrolysis of ATP by the v-ATPase complex is also required for recruitment of mTORC1 (Zoncu et al. 2011). The active state of the RRAGA,B:RRAGC,D heterodimer is less stably associated with the Ragulator complex and appears to cycle with mTORC1 between the lysosomal membrane and the cytosol (Lawrence et al. 2018). The cycling may provide a mechanism for attenuating mTORC1 signaling.
Where:
  MLST8:MTOR:RPTOR = complex of mTOR, RPTOR, mLst8
  v-ATPase:Ragulator:RRAGA,B:GTP:RRAGC,D:GDP:mTORC1 = complex of v-ATPase:Ragulator:RRAGA,B:GTP:RRAGC,D:GDP, MLST8:MTOR:RPTOR
PMID: 18497260, 20381137, 22053050, 30061680, 18604198
Followed by: step 7

Step 7. mTORC1 binds RHEB:GTP
v-ATPase:Ragulator:RRAGA,B:GTP:RRAGC,D:GDP:mTORC1 + RHEB:GTP => v-ATPase:Ragulator:RRAGA,B:GTP:RRAGC,D:GDP:mTORC1:RHEB:GTP
Location: lysosomal membrane
RHEB:GTP interacts with mTORC1 and activates the kinase activity of mTORC1 (Long et al. 2005, Tee et al. 2005, Long et al. 2007, Yang et al. 2017). RHEB binds the catalytic domain of the MTOR subunit of the mTORC1 complex (Long et al. 2005, Yang et al. 2017). The interaction of RHEB with mTORC1 is independent of the guanyl nucleotide bound by RHEB while the activation of MTOR is dependent on GTP bound to RHEB (Long et al. 2005). The binding of MTOR to RHEB is dependent on amino acid sufficiency (Long et al. 2005) due to association of mTORC1 with the Rag heterodimer at the lysosomal membrane.
Where:
  RHEB:GTP = complex of GTP, Rheb
  v-ATPase:Ragulator:RRAGA,B:GTP:RRAGC,D:GDP:mTORC1:RHEB:GTP = complex of v-ATPase:Ragulator:RRAGA,B:GTP:RRAGC,D:GDP:mTORC1, RHEB:GTP
PMID: 15878852, 15854902, 17470430, 16098514, 29236692

Step 8. RRAGC,D hydrolyzes GTP
v-ATPase:Ragulator:RRAGA,B:GDP:RRAGC,D:GTP [lysosomal membrane] => Pi [cytosol] + v-ATPase:Ragulator:RRAGA,B:GDP:RRAGC,D:GDP [lysosomal membrane]
Enzyme or catalyst: v-ATPase:Ragulator:RRAGA,B:GDP:RRAGC,D:GTP [lysosomal membrane], GTPase activity (active unit: RRAGC,D:GTP) (EC 3.6.5.-)
Positive regulators: FLCN:FNIP1,2 [cytosol]
RRAGC (RagC) and RRAGD (RagD) are guanyl nucleotide-binding proteins that hydrolyze GTP (Tsun et al. 2013, Shen et al. 2017). The GDP-bound form of RRAGC,D is the active form that recruits mTORC1 to the lysosomal membrane (Tsun et al. 2013). RRAGC,D forms a heterodimer with RRAGA,B that has two stable conformations: RRAGA,B:GTP:RRAGC,D:GDP (active) or RRAGA,B:GDP:RRAGC,D:GTP (inactive) (Shen et al. 2017). Folliculin (FLCN) complexed with FNIP1 or FNIP2 interacts with RRAGA (Petit et al. 2013) and acts as a GTPase activator (GAP) for RRAGC:GTP and RRAGD:GTP (Tsun et al. 2013). FLCN is located at the lysosomal membrane during amino acid starvation and in the cytosol during amino acid stimulation (Tsun et al. 2013).
Where:
  FLCN:FNIP1,2 = complex of FLCN, FNIP1,2
  FNIP1,2 = any of FNIP1, FNIP2
PMID: 24095279, 29056322, 24081491

Step 9. CASTOR1 in CASTOR1:CASTOR2 binds L-arginine and dissociates from GATOR2
L-Arg [cytosol] + KICSTOR:GATOR1:GATOR2:CASTOR1:CASTOR2 [lysosomal membrane] => CASTOR1:L-Arg:CASTOR2 [cytosol] + KICSTOR:GATOR1:GATOR2 [lysosomal membrane]
CASTOR1 in a heterodimer with CASTOR2 interacts with the GATOR2 complex via the MIOS subunit of GATOR2 (Chantranupong et al. 2016, Gai et al. 2016). The ACT domains of the CASTOR1 subunit bind L-arginine (Chantranupong et al. 2016, Saxton et al. 2016, Xia et al. 2016, Gai et al. 2016) and CASTOR1:arginine dissociates from GATOR2, which then prevents GATOR1 from activating the GTPase of RRAGA,B (Chantranupong et al. 2016). GATOR1 is recruited to the lysosomal membrane by the KICSTOR complex (Wolfson et al. 2017).
Where:
  KICSTOR:GATOR1:GATOR2:CASTOR1:CASTOR2 = complex of KICSTOR:GATOR1, GATOR2:CASTOR1:CASTOR2
  GATOR2:CASTOR1:CASTOR2 = complex of CASTOR1:CASTOR2, GATOR2
  CASTOR1:CASTOR2 = complex of CASTOR2, CASTOR1
  CASTOR1:L-Arg:CASTOR2 = complex of CASTOR2, CASTOR1:L-Arg
  CASTOR1:L-Arg = complex of L-Arg, CASTOR1
PMID: 27487210, 28066558, 27648300, 26972053, 28199306

Step 10. CASTOR1 homodimer binds L-arginine and dissociates from GATOR2
2 L-Arg [cytosol] + KICSTOR:GATOR1:GATOR2:CASTOR1:CASTOR1 [lysosomal membrane] => CASTOR1:L-Arg dimer [cytosol] + KICSTOR:GATOR1:GATOR2 [lysosomal membrane]
The CASTOR1 homodimer interacts with the GATOR2 complex via the MIOS subunit of GATOR2 (Chantranupong et al. 2016, Gai et al. 2016). The ACT domains of CASTOR1 bind L-arginine (Chantranupong et al. 2016, Saxton et al. 2016, Xia et al. 2016, Gai et al. 2016) and CASTOR1:arginine dissociates from GATOR2, which then prevents GATOR1 from activating the GTPase of RRAGA,B (Chantranupong et al. 2016). GATOR1 is recruited to the lysosomal membrane by the KICSTOR complex (Wolfson et al. 2017).
Where:
  KICSTOR:GATOR1:GATOR2:CASTOR1:CASTOR1 = complex of KICSTOR:GATOR1, GATOR2:CASTOR1:CASTOR1
  GATOR2:CASTOR1:CASTOR1 = complex of CASTOR1 dimer, GATOR2
  CASTOR1 dimer = complex of 2 CASTOR1
  CASTOR1:L-Arg dimer = complex of 2 CASTOR1:L-Arg
PMID: 27487210, 28066558, 27648300, 26972053, 28199306

Step 11. RRAGA,B hydrolyzes GTP
v-ATPase:Ragulator:RRAGA,B:GTP:RRAGC,D:GDP:mTORC1:RHEB:GTP [lysosomal membrane] => v-ATPase:Ragulator:RRAGA,B:GDP:RRAGC,D:GDP:mTORC1:RHEB:GTP [lysosomal membrane] + Pi [cytosol]
Enzyme or catalyst: v-ATPase:Ragulator:RRAGA,B:GTP:RRAGC,D:GDP:mTORC1:RHEB:GTP [lysosomal membrane], GTPase activity (active unit: RRAGA, RRAGB:GTP) (EC 3.6.5.-)
Positive regulators: KICSTOR:GATOR1:BMT2 [lysosomal membrane] (active unit: NPRL2) | KICSTOR:GATOR1:GATOR2:CASTOR1:CASTOR2 [lysosomal membrane] (active unit: NPRL2) | KICSTOR:GATOR1:GATOR2:SESN1,2 [lysosomal membrane] (active unit: NPRL2) | KICSTOR:GATOR1:GATOR2:CASTOR1:CASTOR1 [lysosomal membrane]
Inhibited by: KICSTOR:GATOR1:GATOR2 [lysosomal membrane] (active unit: GATOR2)
The GTPase activity of RRAGA,B hydrolyzes GTP to GDP (Bar-Peled et al. 2013). RRAGA and RRAGB lack detectable GTPase activity in the absence of a GTPase activating protein (Schurmann et al. 1995). The NPRL2 subunit of the GATOR1 complex acts as a GTPase activator of RRAGA,B and thereby controls the guanyl nucleotide bound to RRAGA,B (Bar-Peled et al. 2013, Shen et al. 2019). GATOR2 antagonizes GATOR1 (Bar-Peled et al. 2013). During amino acid deficiency, Sestrins (SESN1 and SESN2) (Chantranupong et al. 2014, Parmigiani et al. 2014, Peng et al. 2014, Kim et al. 2015, Wolfson et al. 2016, Saxton et al. 2016) and CASTOR1 (Chantranupong et al. 2016, Saxton et al. 2016, Gai et al. 2016, Xia et al. 2016) bound to GATOR2 prevent GATOR2 from antagonizing GATOR1 (Bar-Peled et al. 2013). BMT2 (SAMTOR) bound to GATOR1 enhances inhibition of mTORC1 activation by GATOR1 (Gu et al. 2017).
Where:
  v-ATPase:Ragulator:RRAGA,B:GDP:RRAGC,D:GDP:mTORC1:RHEB:GTP = complex of MLST8:MTOR:RPTOR, v-ATPase:Ragulator:RRAGA,B:GDP:RRAGC,D:GDP, RHEB:GTP
  KICSTOR:GATOR1:BMT2 = complex of BMT2 (SAMTOR), GATOR1, KICSTOR
PMID: 26586190, 23723238, 27648300, 26449471, 25263562, 27487210, 25819761, 25259925, 25457612, 28066558, 26972053, 29123071, 30651352, 7499430

Step 12. BMT2 (SAMTOR) binds S-adenosylmethionine and dissociates from KICSTOR:GATOR1
KICSTOR:GATOR1:BMT2 [lysosomal membrane] + SAM [cytosol] => BMT2:AdoMet [cytosol] + KICSTOR:GATOR1 [lysosomal membrane]
BMT2 (SAMTOR) binds GATOR1 and acts upstream of GATOR1 and KICSTOR to inhibit mTORC1 activation (Gu et al. 2017). Upon binding S-adenosymethionine, a metabolic derivative of the amino acid methionine, SAMTOR dissociates from GATOR1 and mTORC1 activity is increased through an uncharacterized mechanism (Gu et al. 2017). GATOR1 is recruited to the lysosomal membrane by the KICSTOR complex (Wolfson et al. 2017).
Where:
  SAM = S-adenosyl-L-methionine zwitterion
  BMT2:AdoMet = complex of BMT2 (SAMTOR), SAM
PMID: 29123071, 28199306

Members (55): ATP6V0B, ATP6V0C, ATP6V0D1, ATP6V0D2, ATP6V0E1, ATP6V0E2, ATP6V1A, ATP6V1B1, ATP6V1B2, ATP6V1C1, ATP6V1C2, ATP6V1D, ATP6V1E1, ATP6V1E2, ATP6V1F, ATP6V1G1, ATP6V1G2, ATP6V1G3, ATP6V1H, CASTOR1, CASTOR2, DEPDC5, FLCN, FNIP1, FNIP2, ITFG2, KICS2, KPTN, LAMTOR1, LAMTOR2, LAMTOR3, LAMTOR4, LAMTOR5, MIOS, MLST8, MTOR, NPRL2, NPRL3, RHEB, RPTOR, RRAGA, RRAGB, RRAGC, RRAGD, SAMTOR, SEC13, SEH1L, SESN1, SESN2, SH3BP4, SLC38A9, SZT2, TCIRG1, WDR24, WDR59